SELE (selectin E)
Signalling relations curated in SPIKE. Organism: Homo sapiens.

- Upstream: AP-1_II activates (+) SELE by transcription regulation [Min 1997, PMID 9317150]
- Upstream: NFkB activates (+) SELE by transcription regulation [Min 1997, PMID 9317150]
- Interacts with: ACTN2 (IP) [PMID 16713569]